ModelSEED biochemistry: compounds

Membrane-PX-Carboxypeptidase-Substrates (cpd36583): formula C9H12N3O4R3, charge 0; SMILES *[NH2+][C@H](*)C(=O)N1CCCC1C(=O)N[C@@H](*)C(=O)[O-]; synonyms a membrane Pro-Xaa carboxypeptidase substrate; MetaCyc Membrane-PX-Carboxypeptidase-Substrates; reaction: H2O + Membrane-PX-Carboxypeptidase-Substrates <=> Amino-Acids-20 + Protein-With-C-Terminal-Pro (rxn43735)
Protein-Ala-Ser-Gly (cpd36584): formula C8H14N3O4R2, charge 1; SMILES *[NH2+][C@@H](C)C(=O)NC(CO)C(=O)NCC(*)=O; synonyms -L-alanyl-L-seryl-L-glycyl-; Ala-Ser-Gly within a protein; MetaCyc Protein-Ala-Ser-Gly; reaction: Protein-Ala-Ser-Gly <=> 2 H2O + 3,5-dihydro-5-methylidene-4H-imidazol-4-one (rxn43928)
a-3-oxo-8-methyl-decanoyl-acp (cpd36585): formula C25H44N3O10PR2S, charge 0; SMILES *[NH2+][C@@H](COP(=O)([O-])OCC(C)(C)[C@@H](O)C(=O)NCCC(=O)NCCSC(=O)CC(=O)CCCCC(C)CC)C(*)=O; synonyms an 8-methyl-3-oxodecanoyl-[acp]; MetaCyc a-3-oxo-8-methyl-decanoyl-acp; reaction: Glycerone-phosphate + a-3-oxo-8-methyl-decanoyl-acp <=> ACP + 2-oxo-3-(phosphooxy)propyl 8-methyl-3-oxodecanoate (rxn45235)
an-iNisup1sup-ethyladenine-in-DNA (cpd36590): formula C12H16N5O9P2R2, charge -1; SMILES *OP(=O)([O-])OC[C@H]1O[C@@H](n2cnc3c(=[NH2+])n(CC)cnc32)C[C@@H]1OP(=O)([O-])O*; synonyms an N1-ethyladenine in DNA; MetaCyc N1-ETHYLADENINE-IN-DNA, an-iNisup1sup-ethyladenine-in-DNA; reaction: O2 + 2-Oxoglutarate + an-iNisup1sup-ethyladenine-in-DNA <=> CO2 + Succinate + H+ + Acetaldehyde + DNA-Adenines (rxn47584)
Omega-hydroxy-fatty-acyl-coa (cpd36593): formula C22H32N7O18P3RS, charge -4; SMILES CC(C)(COP(=O)([O-])OP(=O)([O-])OC[C@H]1O[C@@H](n2cnc3c(N)ncnc32)[C@H](O)[C@@H]1OP(=O)([O-])[O-])[C@@H](O)C(=O)NCCC(=O)NCCSC(=O)*O; synonyms an omega-hydroxy fatty acyl-CoA; MetaCyc Omega-hydroxy-fatty-acyl-coa; reaction: NADPH + O2 + H+ + Long-Chain-Acyl-CoAs <=> H2O + NADP + Omega-hydroxy-fatty-acyl-coa (rxn48424)
4-Acetyl-2-keto-compounds (cpd36594): formula C6H9O2R, charge 0; SMILES *[C@@H](CC(C)=O)C(C)=O; synonyms an (4S)-4-acetyl-2-oxo compound; MetaCyc 4-Acetyl-2-keto-compounds; reaction: Pyruvate + H+ + E-2-keto-alk-3-ene <=> CO2 + 4-Acetyl-2-keto-compounds (rxn44410)
Alpha-hydroxydihydroceramides (cpd36596): formula C20H41NO4R, charge 1; SMILES *C(=O)C(O)[NH2+][C@@H](CO)[C@H](O)CCCCCCCCCCCCCCC; synonyms a (2'R)-2'-hydroxydihydroceramide; a plant ceramide (II); an alpha hydroxydihydroceramide; MetaCyc Alpha-hydroxydihydroceramides; reaction: O2 + 2 H+ + CPD3DJ-82 + 2 FERROCYTOCHROME-B5 <=> H2O + 2 FERRICYTOCHROME-B5 + Alpha-hydroxydihydroceramides (rxn45694)
CPD-19686 (cpd36599): formula C25H41N3O17R3, charge 1; SMILES *[NH2+][C@H](C(*)=O)C(*)O[C@H]1O[C@H](CO)[C@H](O)[C@H](O[C@@H]2O[C@H](CO)[C@@H](O)[C@H](O[C@@H]3O[C@H](CO)[C@H](O)[C@H](O)[C@H]3O)[C@H]2NC(C)=O)[C@H]1NC(C)=O; synonyms beta-D-galactosyl-(1->3)--N-acetyl-beta-D-glucosaminyl-1,3-N-acetyl-alpha-D-galactosaminyl-R; MetaCyc CPD-19686; reaction: GLUCOSAMINYL-13-N-ETCETERA-GALACTOSAMINY + UDP-D-galactopyranose <=> UDP + H+ + CPD-19686 (rxn47891)
Ribosomal-protein-S12-3-methylthio-Asp89 (cpd36600): formula C5H7NO3R2S, charge 0; SMILES *[NH2+][C@H](C(*)=O)C(SC)C(=O)[O-]; synonyms 3-(methylsulfanyl)-L-aspartate residue; 3-(methylsulfanyl)aspartate residue; 3-(methylthio)-L-aspartate residue; 3-(methylthio)aspartate residue; 3-methylsulfanyl-L-aspartate residue; a [ribosomal protein S12]-3-methylsulfanyl-L-aspartate89; MetaCyc Ribosomal-protein-S12-3-methylthio-Asp89; ChEBI 73599; reaction: 2 S-Adenosyl-L-methionine + Donor-H2 + Protein-L-Aspartates + Sulfurated-Sulfur-Acceptors <=> S-Adenosyl-homocysteine + L-Methionine + 2 H+ + 5'-Deoxyadenosine + Acceptor + Unsulfurated-Sulfur-Acceptors + Ribosomal-protein-S12-3-methylthio-Asp89 (rxn43933)
Dimethoxylariciresinol (cpd36601): formula C22H28O8, charge 0; SMILES COc1cc(CC2COC(c3cc(OC)c(O)c(OC)c3)C2CO)cc(OC)c1O; InChIKey HBBWYJVDBFYNOP-UHFFFAOYSA-N; synonyms 5,5'-dimethoxylariciresinol; MetaCyc Dimethoxylariciresinol; reaction: NADP + Dimethoxylariciresinol <=> NADPH + H+ + Syringaresinol (rxn41396)
Sterol-3-beta-D-glucosides (cpd36602): formula C25H41O6R, charge 0; SMILES *C1CCC2C3CCC4CC(O[C@@H]5O[C@H](CO)[C@@H](O)[C@H](O)[C@H]5O)CCC4(C)C3CCC12C; synonyms a sterol 3-beta-D-glucoside; sterol 3-beta-D-glucoside; sterol 3-beta-D-glucosides; MetaCyc Sterol-3-beta-D-glucosides; ChEBI 37424; reaction: UDP-glucose + Sterols <=> UDP + H+ + Sterol-3-beta-D-glucosides (rxn45072)
CPD-20645 (cpd36606): formula C8H11N4O3R, charge 0; SMILES *[C@H](NC(=O)[C@@H]([NH3+])Cc1c[nH]cn1)C(=O)[O-]; synonyms His-Xaa; a dipeptide with an N-terminal L-histidine; MetaCyc CPD-20645; reaction: H2O + CPD-20644 <=> 2 H+ + 5-Oxoproline + CPD-20645 (rxn40998)
Type-I-LTA (cpd36608): formula C37H62N2O36P3R3, charge -2; SMILES *OC[C@H](COP(=O)([O-])OC[C@H](COP(=O)([O-])OC[C@@H](O)COP(=O)([O-])OC[C@H]1O[C@@H](OC[C@H]2O[C@@H](OC[C@@H](COC(*)=O)OC(*)=O)[C@H](O)[C@@H](O)[C@@H]2O)[C@H](O)[C@@H](O)[C@@H]1O)OC(=O)[C@@H](C)[NH3+])O[C@H]1O[C@H](CO)[C@@H](O)[C@H](O)[C@H]1NC(C)=O; synonyms 1,2-diacyl-3-O-[6-O-(2-O-N-acetyl-alpha-D-glucosamine-sn-glycerol phospho)n-(2-O-D-alanyl-sn-glycerol phospho)m(sn-glycerol phospho)-(beta-D-glucopyranosyl-(1->6)-O-beta-D-glucopyranosyl)]-sn-glycerol; type I LTA; type I lipoteichoic acid; MetaCyc Type-I-LTA; reaction: 1-Phosphatidyl-2-O-D-Ala-Glycerol + GlcNAc-Gro-P-n-Gro-P-Glc2-DAG <=> L-1-PHOSPHATIDYL-GLYCEROL + Type-I-LTA (rxn42675)
Excited-GFP (cpd36613): synonyms GFP*; an excited state green fluorescent protein; MetaCyc Excited-GFP; reaction: Excited-GFP <=> hn + GFP (rxn46486)
Fe4S4-Cluster-Protein (cpd36614): formula C12H21Fe4N4O4R8S8, charge 3; SMILES *N[C@@H](C[S])C(*)=O.*N[C@@H](C[S])C(*)=O.*N[C@@H](C[S])C(*)=O.*[NH2+][C@@H](C[S])C(*)=O.[S+]12[FeH]3[S+]4[FeH]1[S+]1[FeH-]2[S+]3[FeH-]41; synonyms an [Fe-S] cluster scaffold protein carrying a [4Fe-4S]+2 cluster; MetaCyc Fe4S4-Cluster-Protein; reaction: 2 S-Adenosyl-L-methionine + 7 H+ + Octanoylated-domains + 2 Reduced-ferredoxins + Fe4S4-Cluster-Protein <=> 2 L-Methionine + 2 H2S + 2 5'-Deoxyadenosine + 4 Fe+2 + Dihydro-Lipoyl-Proteins + 2 Oxidized-ferredoxins + Iron-Sulfur-Cluster-Scaffold-Proteins (rxn42083)
omega-hydroxyalkyl-glucosinolates (cpd36617): formula C9H16NO10RS2, charge -1; SMILES O=S(=O)([O-])O/N=C(/CC*O)S[C@@H]1O[C@H](CO)[C@@H](O)[C@H](O)[C@H]1O; synonyms an omega-hydroxyalkyl glucosinolate; MetaCyc omega-hydroxyalkyl-glucosinolates; reaction: H2O + O2 + omega-methylsulfinylalkylglucosinolate <=> H+ + methanesulfonate + omega-hydroxyalkyl-glucosinolates (rxn42710)
Peptide-with-N-terminal-Cysteine (cpd36618): formula C5H9N2O2R2S, charge 1; SMILES *C(=O)[C@H](*)NC(=O)[C@@H]([NH3+])CS; synonyms a peptide with L-cysteine at the N-terminal; a peptide with an N-terminal L-cysteine; MetaCyc Peptide-with-N-terminal-Cysteine; reaction: H2O + Peptide-with-N-terminal-Cysteine <=> L-Cysteine + N-Terminal amino acid (rxn45617)
N-Ac-L-methionyl-L-tyrosinyl-Protein (cpd36621): formula C16H21N2O4RS, charge 0; SMILES *C(=O)[C@H](Cc1ccc(O)cc1)NC(=O)[C@H](CCSC)NC(C)=O; synonyms Ac-Met-Tyr residue; N-acetylmethionyltyrosyl residue; N-terminal N(alpha)-acetyl-L-methionyl-L-tyrosine residue; a [protein]-N-terminal-Nalpha-acetyl-L-methionyl-L-tyrosine; an N-terminal Nalpha-acetyl-L-methionyl-L-tyrosyl-[protein]; MetaCyc N-Ac-L-methionyl-L-tyrosinyl-Protein; ChEBI 133384
AcDMPT-L-Alanyl-L-Leucyl-PhsC (cpd36622): formula C29H51N6O14P2R2S, charge -1; SMILES *[NH2+][C@@H](COP(=O)([O-])OCC(C)(C)[C@@H](O)C(=O)NCCC(=O)NCCSC(=O)[C@H](CC(C)C)NC(=O)[C@H](C)NC(=O)[C@H](CC[PH](=O)[O-])NC(C)=O)C(*)=O; synonyms N-acetyldemethylphosphinothricinyl-L-alanyl-L-leucyl-[PhsC non-ribosomal peptide synthase]; MetaCyc AcDMPT-L-Alanyl-L-Leucyl-PhsC; reaction: H2O + AcDMPT-L-Alanyl-L-Leucyl-PhsC <=> H+ + ACP + N-acetyldemethylphosphinothricyl-L-alanyl-L-leucine (rxn46470)
Peptide-with-N-terminal-Leucine (cpd36627): formula C8H15N2O2R2, charge 1; SMILES *C(=O)[C@H](*)NC(=O)[C@@H]([NH3+])CC(C)C; synonyms L-leucyl-L-amino acid-[protein]; a peptide with L-leucine at the N-terminal; a peptide with an N-terminal L-leucine; MetaCyc L-leucyl-L-amino-acid-Protein, Peptide-with-N-terminal-Leucine; reaction: H2O + Peptide-with-N-terminal-Leucine <=> L-Leucine + N-Terminal amino acid (rxn41417)
CPD-17295 (cpd36628): formula C26H47O10R, charge 0; SMILES *C(=O)OC[C@H](CO[C@@H]1O[C@H](CO)[C@H](O)[C@H](O)[C@H]1O)OC(=O)CCCCCCCCCCCCCCC; synonyms 1-acyl,2-palmitoyl-monogalactosyldiacylglycerol; MetaCyc CPD-17295; reaction: O2 + 2 H+ + 2 Reduced-ferredoxins + CPD-17295 <=> 2 H2O + 2 Oxidized-ferredoxins + CPD-17296 (rxn42253)
1-2-Dialkylglycerols (cpd36630): formula C3H6O3R2, charge 0; SMILES *OC[C@H](CO)O*; synonyms a 1,2-dialkylglycerol; MetaCyc 1-2-Dialkylglycerols; reaction: CDP-1L-myo-inositol + 1-2-Dialkylglycerols <=> CMP + H+ + Dialkylglycerophosphoinositols (rxn41353)
Carboxypeptidase-T-Substrates (cpd36632): formula C4H5N2O3R3, charge 0; SMILES *[NH2+][C@@H](*)C(=O)N[C@@H](*)C(=O)[O-]; synonyms a carboxypeptidase T substrate; MetaCyc Carboxypeptidase-T-Substrates; reaction: H2O + Carboxypeptidase-T-Substrates <=> Amino-Acids-20 + Peptides-holder (rxn44452)
N-Ac-L-methionyl-L-tryptophanyl-Protein (cpd36636): formula C18H22N3O3RS, charge 0; SMILES *C(=O)[C@H](Cc1c[nH]c2ccccc12)NC(=O)[C@H](CCSC)NC(C)=O; synonyms Ac-Met-Trp residue; N-acetylmethionyltryptophyl residue; N-terminal N(alpha)-acetyl-L-methionyl-L-tryptophan residue; a [protein]-N-terminal-Nalpha-acetyl-L-methionyl-L-tryptophan; an N-terminal Nalpha-acetyl-L-methionyl-L-tryptophyl-[protein]; MetaCyc N-Ac-L-methionyl-L-tryptophanyl-Protein; ChEBI 133386
ALPHA-ACIDS (cpd36639): formula C17H21O5R, charge 0; SMILES *C(=O)C1C(=O)C(CC=C(C)C)C(=O)[C@](O)(CC=C(C)C)C1=O; synonyms an alpha bitter acid; MetaCyc ALPHA-ACIDS; reaction: O2 + Donor-H2 + CPD-19788 <=> H2O + Acceptor + ALPHA-ACIDS (rxn48200)
N-Ac-L-methionyl-L-glutamyl-Protein (cpd36641): formula C12H18N2O5RS, charge -1; SMILES *C(=O)[C@H](CCC(=O)[O-])NC(=O)[C@H](CCSC)NC(C)=O; synonyms Ac-Met-Glu(1-) residue; N-acetyl-L-methionyl-L-glutamyl(1-) residue; N-terminal N(alpha)-acetyl-L-methionyl-L-glutamate residue; an N-terminal Nalpha-acetyl-L-methionyl-L-glutamyl-[protein]; MetaCyc N-Ac-L-methionyl-L-glutamyl-Protein; ChEBI 133360
Cob-I-alamin-CblC (cpd36643): formula C62H88CoN13O14PR, charge -1; SMILES *.CC1=C2[N]3[C@H]([C@H](CC(N)=O)[C@@]2(C)CCC(=O)NC[C@@H](C)OP(=O)([O-])O[C@H]2[C@@H](O)[C@@H](n4cnc5cc(C)c(C)cc54)O[C@@H]2CO)[C@]2(C)[N+]4=C(C(C)=C5[N+]6=C(C=C7[N+](=C1[C@@H](CCC(N)=O)C7(C)C)[Co-3]364)[C@@H](CCC(N)=O)[C@]5(C)CC(N)=O)[C@@H](CCC(N)=O)[C@]2(C)CC(N)=O; synonyms cob(I)alamin-[cyanocobalamin reductase CblC]; MetaCyc Cob-I-alamin-CblC; reaction: 3 H+ + Oxidized-Flavoproteins + 2 Cob-I-alamin-CblC <=> Reduced-Flavoproteins + 2 CPD-20917 (rxn42445)
Complement-C5-precursor (cpd36645): synonyms a C5a anaphylatoxin; a complement C5 alpha chain; a complement C5 precursor; MetaCyc Complement-C5-precursor; reaction: H2O + Complement-C5-precursor <=> Complement-5-alpha + Peptides-holder (rxn45813)
FakB (cpd36646): synonyms a [fatty acid-binding protein]; MetaCyc FakB; reaction: Fatty-Acids + FakB <=> Fatty-Acid-FAKB (rxn45758)
Protein-L-Ser-or-L-Thr-P-L-Pro (cpd36652): formula C8H11N2O6PR3, charge -1; SMILES *[NH2+][C@H](C(=O)N1CCC[C@H]1C(*)=O)C(*)OP(=O)([O-])[O-]; synonyms a protein containing a phosphorylated (L-serine/L-threonine)-L-proline motif; MetaCyc Protein-L-Ser-or-L-Thr-P-L-Pro; reaction: ATP + Protein-L-Ser-or-L-Thr-L-Pro <=> ADP + H+ + Protein-L-Ser-or-L-Thr-P-L-Pro (rxn44102)
Malto-Oligosaccharides (cpd36655): synonyms a (1->4)-alpha-D-glucooligosaccharide; a maltooligosaccharide; MetaCyc Malto-Oligosaccharides; reaction: H2O <=> Malto-Oligosaccharides (rxn48441)